Phosphatidylethanolamine biosynthesis in Clostridium kluyveri (strain NBRC 12016)

Class: Phospholipid metabolism

Sub-pathway: phosphatidylethanolamine from CDP-diacylglycerol
Step 2 of 2: Phosphatidylserine decarboxylase proenzyme, gene psd (CKR_0039), UniProt B9DXW5, EC 4.1.1.65
  a 1,2-diacyl-sn-glycero-3-phospho-L-serine + H(+) = a 1,2-diacyl-sn-glycero-3-phosphoethanolamine + CO2 [RHEA:20828]
  Cofactors: pyruvate
  Location: Cell membrane; Peripheral membrane protein
  Function: Catalyzes the formation of phosphatidylethanolamine (PtdEtn) from phosphatidylserine (PtdSer).
  Evidence for the pathway: by sequence model
